Possible Homo sapiens genes, matched automatically to the figure's text: NEU4, NEU1, SLC17A5, NEU2, NEU3, GNE, CMAS, NANS, NANP, SLC35A1
Possible Mus musculus genes, matched automatically to the figure's text: Neu4, Neu1, Slc17a5, Neu2, Neu3, Gne, Nans, Nanp, Slc35a1

Caption: Sialic acid metabolism in humans. CMP-Neu5Ac mostly occurs in the cytoplasm except of the CMP-sialic acid synthase (CMAS)-mediated reaction which takes place in the nucleus. UDP-GlcNAc-2 epimerase (GNE) synthesizes N-acetylmannosamine (ManNAc) in two steps. Then, Neu5Ac synthase (NANS) generates ManNAc-9-P, which is then dephosphorylated by Neu5Ac-P-phosphatase (NANP) to generate free sialic acid in the cytoplasm. The free sialic acid can enter the nucleus to be linked to CMP (cytidine-5’-monophosphate). The CMP-Neu5Ac is transferred to the Golgi apparatus via SLC35A1 transporter (solute carrier family 35 member A1), where it is used as a substrate for sialylation by different sialyltransferases (SiaT). Sialylated glycoconjugates are then exported to the cellular membrane or secreted. They can also be broken down by various neuraminidases (NEU1-4) present in different cellular localizations. The released sialic acid can reenter the biosynthesis pathway. Illustration by Aldona von Gunten.
Paper: The Distinct Roles of Sialyltransferases in Cancer Biology and Onco-Immunology. Marjolaine Hugonnet, et al. Front Immunol. 2021;12:799861. PMC8718907, F2
Pathway figure: Distinct Roles of Sialyltransferases in Cancer Biology and Onco-Immunology
